RHEA:59400: L-2-aminohexanoate = D-2-aminohexanoate

Participants:
- L-2-aminohexanoate [L-2-aminohexanoic acid zwitterion]: CHEBI:58455; formula C6H13NO2, charge 0; SMILES CCCC[C@H]([NH3+])C(=O)[O-]
- D-2-aminohexanoate [D-norleucine zwitterion]: CHEBI:143080; formula C6H13NO2, charge 0; SMILES CCCC[C@@H]([NH3+])C(=O)[O-]
Reaction SMILES (left to right): CCCC[C@H]([NH3+])C(=O)[O-]>>CCCC[C@@H]([NH3+])C(=O)[O-]
Status: approved, chemically balanced.
Gene Ontology function: GO:0047661 amino-acid racemase activity
Specific form of: an L-alpha-amino acid = a D-alpha-amino acid (RHEA:18317)

Enzymes curated in Swiss-Prot (1 proteins, 1 organisms):
- Vibrio cholerae serotype O1 (strain ATCC 39315 / El Tor Inaba N16961): bsrV, Broad specificity amino-acid racemase (Q9KSE5; experimental; PMID:24419381)

Literature: PMID:24419381
